Organism: Streptococcus equi subsp. zooepidemicus (strain H70)

Sub-pathway: L-seryl-tRNA(Sec) from L-serine and tRNA(Sec)
Step 1 of 1: Serine--tRNA ligase, gene serS (SZO_15630), UniProt C0ME07, EC 6.1.1.11
  tRNA(Ser) + L-serine + ATP = L-seryl-tRNA(Ser) + AMP + diphosphate + H(+) [RHEA:12292]
  tRNA(Sec) + L-serine + ATP = L-seryl-tRNA(Sec) + AMP + diphosphate + H(+) [RHEA:42580]
  Location: Cytoplasm
  Evidence for the pathway: by sequence model

Pathway: selenocysteinyl-tRNA(Sec) biosynthesis (aminoacyl-trna biosynthesis) in Streptococcus equi subsp. zooepidemicus (strain H70).
